Fiz1 (MGI:MGI:1344336)
GO-CAM causal activity model. Organism: Mus musculus.

Annotated activities:
- Fiz1 acts causally upstream of or within positive regulation of protein phosphorylation [PMID 20360400]
- Fiz1 has protein binding; input Flt3 [PMID 10409713]
Other statements:
- Fiz1 (located in cytoplasm) [PMID 10409713]
- Fiz1 (located in nucleus) [PMID 10409713]